HCG27 (Homo sapiens): relations recorded in Comparative Toxicogenomics Database

HCG27 is affected by 17beta-estradiol [PMID 22217510, 31614463]; Arsenic [PMID 25304211]; N,N-diethyl-m-toluamide [PMID 28991164]; N-Nitrosopyrrolidine [PMID 32234424]; benzo[a]pyrene [PMID 27901495]; butanal [PMID 26079696]; fipronil [PMID 28991164]; norethisterone acetate [PMID 22217510]; potassium chromate [PMID 22714537].